SLC2A4 (Homo sapiens): relations recorded in PathBank
These relations were computed from reaction records, so a cited paper may support only one of the underlying steps.

SLC2A4 catalyses a step that follows the step catalysed by LCT [PMID 1701966, 1756912, 1918382, 2182619, 2656669, 3103217 and 53 more]; SLC2A2.
SLC2A4 catalyses a step that precedes the step catalysed by G6PC1; SLC2A1 [PMID 1701966, 1756912, 1918382, 2182619, 2656669, 3103217 and 48 more].